Ficolin-1 (gene FCN1, UniProt O00602, HMDBP14351); also called Collagen/fibrinogen domain-containing protein 1, Ficolin-A, Ficolin-alpha, M-ficolin

Organism: Homo sapiens
Specific function: Extracellular lectin functioning as a pattern-recognition receptor in innate immunity. Binds the sugar moieties of pathogen-associated molecular patterns (PAMPs) displayed on microbes and activates the lectin pathway of the complement system. May also activate monocytes through a G protein-coupled receptor, FFAR2, inducing the secretion of interleukin-8/IL-8 (PubMed:21037097). Binds preferentially to 9-O-acetylated 2-6-linked sialic acid derivatives and to various glycans containing sialic acid engaged in a 2-3 linkage.
Domains: Collagen; (PF01391), Fibrinogen_C (PF00147)

Gene Ontology:
Biological process: recognition of apoptotic cell; complement activation; positive regulation of interleukin-8 production; neutrophil degranulation; protein localization to cell surface; G-protein coupled receptor signaling pathway; complement activation, lectin pathway; negative regulation of viral entry into host cell; cell surface pattern recognition receptor signaling pathway
Cellular component: ficolin-1-rich granule lumen; secretory granule lumen; collagen-containing extracellular matrix; extracellular space; extracellular region; collagen; extrinsic component of external side of plasma membrane
Molecular function: carbohydrate derivative binding; pattern recognition receptor activity; G protein-coupled receptor binding; sialic acid binding; antigen binding; carbohydrate binding; receptor binding; metal ion binding

References:
PMID 14702039, PMID 15489334, PMID 15164053, PMID 16959974, PMID 15340161, PMID 8573080, PMID 8947836, PMID 21037097, PMID 17148457, PMID 17897951, PMID 20032467